Protein: ADAM10 (ADAM metallopeptidase domain 10)
Species: Homo sapiens
Database: PhosphoSitePlus regulatory sites
Protein type: Cell adhesion; Cell surface; EC 3.4.24.81; Membrane protein, integral; Motility/polarity/chemotaxis; Protease; Vesicle
UniProt: O14672

Modified sites with a known effect (1):
- S436 phosphorylation: NNKFSLCsIRNISQV | domain Reprolysin_2 | function: enzymatic activity, inhibited | process: carcinogenesis, induced; cell motility, induced; cell adhesion, induced | note: induces N-cadherin stabilization | PMID 36922678
